MNXR178210: RSTA-RXN.c

Reaction: PHOSPHO-RSTA + RSTB-MONOMER = PHOSPHO-RSTB + RSTA-MONOMER
Not balanced or not checked.
Compounds:
- PHOSPHO-RSTA (MNXM680545; seedM:cpd29519)
- RSTB-MONOMER (MNXM681217; seedM:cpd29563)
- PHOSPHO-RSTB (MNXM680546; seedM:cpd29520)
- RSTA-MONOMER (MNXM681216; seedM:cpd29562)

The same reaction in each source database:
- ModelSEED rxn28148 (RSTA-RXN.c): PHOSPHO-RSTB + RSTA-MONOMER = PHOSPHO-RSTA + RSTB-MONOMER
